Pathway figure: Central carbon metabolism including several (but not all) side pathways
Paper: Metabolic adaptations in cancer progression. Yiming Peng-Winkler, et al. Physiol Rev. 2026 Jan 01;106(1). PMC7618854, F2
Text mining of the figure suggests these Homo sapiens genes: G6PD, TKT, GAPDH, FASN, PHGDH, SDS, PSPH, GPT, ACLY, FH, IDH1, CS, OGDH, PRODH, ALDH4A1, GLS

Caption: Metabolites are depicted as brown boxes, enzymes as green letters or boxes, co-factors are indicated next to the arrows. Bidirectional arrows indicate reversible reactions, dashed lines refer to a path involving multiple enzymatic reactions that are not completely shown. ACC, Acetyl-CoA carboxylase; ACLY, ATP-citrate lyase; ACO, Aconitase; ADP, Adenosine diphosphate; ALDH4A1, Aldehyde dehydrogenase 4 family member A1; ALDO, Aldolase; ATP, Adenosine triphosphate; BP, Bisphosphate; CoA, Coenzyme A; CPT, Carnitine palmitoyltransferase; CS, Citrate synthase; ENO, Enolase; ETC, Electron transport chain; FAD, Flavin adenine dinucleotide; FADH2, Flavin adenine dinucleotide, reduced; FASN, Fatty acid synthase; FBP, Fructose bisphosphatase; FH, Fumarate hydratase; G6PD, Glucose-6-phosphate dehydrogenase; GAPDH, Glyceraldehyde-3-phosphate dehydrogenase; GDP, Guanosine diphosphate; GLS, Glutaminase; GLUD, Glutamate dehydrogenase; GOT, Glutamate-oxaloacetate transaminase; GPT, glutamate-pyruvate transaminase; GS, Glutamine synthase; GTP, Guanosine triphosphate; HK, Hexokinase; IDH, Isocitrate dehydrogenase; LDH, Lactate dehydrogenase; MDH, Malate dehydrogenase; NAD+, Nicotinamide adenine dinucleotide, oxidized; NADH, Nicotinamide adenine dinucleotide, reduced; NADP+, Nicotinamide adenine dinucleotide phosphate, oxidized; NADPH, Nicotinamide adenine dinucleotide phosphate, reduced; OGDH, Oxoglutarate dehydrogenase; P, Phosphate; P5CS, Pyrroline-5-carboxylate synthase; PC, Pyruvate carboxylase; PDH, Pyruvate dehydrogenase; PCK, Phosphoenolpyruvate carboxykinase; PFK, Phosphofructokinase; PGAM, Phosphoglycerate mutase; PGI, glucose-6-phosphate isomerase; PGK, Phosphoglycerate kinase; PHGDH, Phosphoglycerate dehydrogenase; PK, Pyruvate kinase; PRODH, Proline dehydrogenase; PSAT, Phosphoserine aminotransferase; PDPH, Phosphoserine phosphatase; PYCR, Pyrroline-5-carboxylate reductase; SCS, Succinate-CoA synthetase; SDH, Succinate dehydrogenase, SDS, Serine dehydratase; SHMT, Serine hydroxymethyl transferase; THF, Tetrahydrofolate
